A KEGG ortholog group

Pathways:
* Axon guidance (map04360)

Diseases:
* Progressive myoclonic epilepsy (H00810)

This ortholog is semaphorin 6.
KEGG ortholog K06842
Symbol: SEMA6

Genes in model organisms:
* Homo sapiens (human): SEMA6C, SEMA6B, SEMA6A, SEMA6D
* Mus musculus (house mouse): Sema6a, Sema6b, Sema6c, Sema6d
* Drosophila melanogaster (fruit fly): Sema1a, Sema1b
* Caenorhabditis elegans (nematode): smp-1
* Rattus norvegicus (rat): Sema6c, Sema6d, Sema6a, Sema6b
* Danio rerio (zebrafish): sema6bb, sema6a, sema6ca, sema6d, sema6cb, sema6ba

References:
* Qu X et al. Identification, characterization, and functional study of the two novel human members of the semaphorin gene family. J Biol Chem 277:35574-85 (2002) doi:10.1074/jbc.M206451200
* Roth L et al. The many faces of semaphorins: from development to pathology. Cell Mol Life Sci 66:649-66 (2009) doi:10.1007/s00018-008-8518-z
